# type 4 fimbrial biogenesis protein PilF pilin biosynthetic gene PilF (pilF, PA3805)

Organism: Pseudomonas aeruginosa PAO1
Location: Outer Membrane
General function: movement of cell or subcellular component, type IV pilus biogenesis, pilus assembly, secretion, type IV pilus biogenesis, type IV pilus biogenesis, pilus assembly, pilus assembly, type IV pilus-dependent motility, type IV pilus-dependent motility, type IV pilus-dependent motility, movement of cell or subcellular component
Specific function: protein binding, TPR domain binding

## Gene Ontology
Function: protein binding; TPR domain binding
Process: movement of cell or subcellular component; type IV pilus biogenesis; pilus assembly; secretion; type IV pilus biogenesis; type IV pilus biogenesis; pilus assembly; pilus assembly; type IV pilus-dependent motility; type IV pilus-dependent motility; type IV pilus-dependent motility; movement of cell or subcellular component